Automatic matches of the figure's words to Drosophila melanogaster gene names (unchecked): gfr, gpp, Gmd, Efr

Caption: Mechanisms for the synthesis of GDP-fucose and its transport into the secretory pathway. In the cytoplasm, GDP-mannose is converted into GDP-fucose by GMD and FX enzymes. In mammalian cells, an alternative, salvage pathway exists, which uses the free fucose transported from the extracellular space or from the lysosome to make GDP-fucose (). FK stands for fucose kinase; GPP stands for GDP-fucose pyrophosphorylase. The salvage pathway allows the rescue of GMD and Fx mutations by providing fucose in the medium. Drosophila cells lack the salvage pathway. Efr and Gfr transport GDP-fucose into the ER and Golgi lumens, respectively. Genetic and biochemical experiments indicate that Gfr is essential for the addition of fucose to N-glycans on Notch and other proteins in Drosophila larvae. For the addition of O-linked fucose to Notch—which occurs in the ER—Gfr and Efr function redundantly. Since Gfr resides in the Golgi, retrograde transport of GDP-fucose from Golgi to the ER (the dashed arrow) is likely to underlie the ability of Gfr to compensate for the lack of Efr
Paper: Role of glycans and glycosyltransferases in the regulation of Notch signaling. Hamed Jafar-Nejad, et al. Glycobiology. 2010 Aug;20(8):931-949. PMC2912550, F4
Pathway figure: Mechanisms for the synthesis of GDP-fucose and its transport into the secretory pathway
